# Microbial metabolism in diverse environments (part 10 of 14)
KEGG reference pathway map01120

## Further reactions
Links 2,6-Dichlorohydroquinone and 6-Chlorobenzene-1,2,4-triol. Reaction R05445: 2,6-Dichlorohydroquinone + H2O <=> 6-Chlorobenzene-1,2,4-triol + Hydrochloric acid.
2-Aminoethylphosphonate <=> Phosphonoacetaldehyde. Reaction R04152: 2-Aminoethylphosphonate + Pyruvate <=> Phosphonoacetaldehyde + L-Alanine [EC 2.6.1.37]. Catalysed by 2-aminoethylphosphonate-pyruvate transaminase (phnW, K03430).
O-Phospho-L-serine <=> 3-Phosphonooxypyruvate. Reaction R04173: O-Phospho-L-serine + 2-Oxoglutarate <=> 3-Phosphonooxypyruvate + L-Glutamate [EC 2.6.1.52]. Catalysed by phosphoserine aminotransferase (serC, PSAT1, K00831); phosphoserine transaminase (K28205).
2,3,4,5-Tetrahydrodipicolinate <=> (2S,4S)-4-Hydroxy-2,3,4,5-tetrahydrodipicolinate. Reaction R04198: 2,3,4,5-Tetrahydrodipicolinate + NAD+ + H2O <=> (2S,4S)-4-Hydroxy-2,3,4,5-tetrahydrodipicolinate + NADH + H+ [EC 1.17.1.8]. Catalysed by 4-hydroxy-tetrahydrodipicolinate reductase (dapB, K00215).
2,3,4,5-Tetrahydrodipicolinate <=> (2S,4S)-4-Hydroxy-2,3,4,5-tetrahydrodipicolinate. Reaction R04199: 2,3,4,5-Tetrahydrodipicolinate + NADP+ + H2O <=> (2S,4S)-4-Hydroxy-2,3,4,5-tetrahydrodipicolinate + NADPH + H+ [EC 1.17.1.8]. Catalysed by 4-hydroxy-tetrahydrodipicolinate reductase (dapB, K00215).
Reaction R04259: 2-Chloro-2,5-dihydro-5-oxofuran-2-acetate <=> 3-Chloro-cis,cis-muconate [EC 5.5.1.7]. Catalysed by chloromuconate cycloisomerase (K01860).
3-Chloro-cis,cis-muconate <=> Protoanemonin. Reaction R05390: 3-Chloro-cis,cis-muconate <=> Protoanemonin + Hydrochloric acid + CO2 [EC 5.5.1.1]. Catalysed by muconate cycloisomerase (catB, K01856).
Protoanemonin <=> cis-Acetylacrylate. Reaction R05510: Protoanemonin + H2O <=> cis-Acetylacrylate [EC 3.1.1.45]. Catalysed by carboxymethylenebutenolidase (clcD, K01061).
2-Hydroxy-2-hydropyrone-4,6-dicarboxylate <=> 2-Pyrone-4,6-dicarboxylate. Reaction R04278: 2-Hydroxy-2-hydropyrone-4,6-dicarboxylate + NAD+ <=> 2-Pyrone-4,6-dicarboxylate + NADH + H+ [EC 1.1.1.312]. Catalysed by 2-hydroxy-4-carboxymuconate semialdehyde hemiacetal dehydrogenase (ligC, K10219).
2-Pyrone-4,6-dicarboxylate <=> (1E)-4-Oxobut-1-ene-1,2,4-tricarboxylate. Reaction R04277: 2-Pyrone-4,6-dicarboxylate + H2O <=> (1E)-4-Oxobut-1-ene-1,2,4-tricarboxylate [EC 3.1.1.57]. Catalysed by 2-pyrone-4,6-dicarboxylate lactonase (ligI, K10221).
2-Hydroxy-2-hydropyrone-4,6-dicarboxylate <=> 2-Pyrone-4,6-dicarboxylate. Reaction R04279: 2-Hydroxy-2-hydropyrone-4,6-dicarboxylate + NADP+ <=> 2-Pyrone-4,6-dicarboxylate + NADPH + H+ [EC 1.1.1.312]. Catalysed by 2-hydroxy-4-carboxymuconate semialdehyde hemiacetal dehydrogenase (ligC, K10219).
Bromoxynil <=> 3,5-Dibromo-4-hydroxybenzoate. Reaction R04349: Bromoxynil + 2 H2O <=> 3,5-Dibromo-4-hydroxybenzoate + Ammonia [EC 3.5.5.6]. Catalysed by bromoxynil nitrilase (bxn, K20806).
Reaction R07783: 3,5-Dibromo-4-hydroxybenzoate <=> 2,6-Dibromophenol.
Reaction R07784: 2,6-Dibromophenol <=> 2,6-Dibromohydroquinone.
Reaction R07785: 2,6-Dibromohydroquinone <=> 2-Bromomaleylacetate.
2-Bromomaleylacetate <=> 2-Maleylacetate. Reaction R07781: 2-Bromomaleylacetate + NADH + H+ <=> 2-Maleylacetate + NAD+ + Bromide [EC 1.3.1.32]. Catalysed by maleylacetate reductase (K00217).
2,3,4,5-Tetrahydrodipicolinate <=> N-Succinyl-2-L-amino-6-oxoheptanedioate. Reaction R04365: Succinyl-CoA + 2,3,4,5-Tetrahydrodipicolinate + H2O <=> CoA + N-Succinyl-2-L-amino-6-oxoheptanedioate [EC 2.3.1.117]. Catalysed by 2,3,4,5-tetrahydropyridine-2,6-dicarboxylate N-succinyltransferase (dapD, K00674).
N-Succinyl-LL-2,6-diaminoheptanedioate <=> N-Succinyl-2-L-amino-6-oxoheptanedioate. Reaction R04475: N-Succinyl-LL-2,6-diaminoheptanedioate + 2-Oxoglutarate <=> N-Succinyl-2-L-amino-6-oxoheptanedioate + L-Glutamate [EC 2.6.1.17]. Catalysed by acetylornithine/N-succinyldiaminopimelate aminotransferase (argD, K00821); N-succinyldiaminopimelate aminotransferase (dapC, K14267).
4-Carboxy-4-hydroxy-2-oxoadipate <=> (1E,3E)-4-Hydroxybuta-1,3-diene-1,2,4-tricarboxylate. Reaction R04478: 4-Carboxy-4-hydroxy-2-oxoadipate <=> (1E)-4-Oxobut-1-ene-1,2,4-tricarboxylate + H2O [EC 4.2.1.83]. Catalysed by 4-oxalmesaconate hydratase (ligJ, K10220).
(1E,3E)-4-Hydroxybuta-1,3-diene-1,2,4-tricarboxylate <=> (1E)-4-Oxobut-1-ene-1,2,4-tricarboxylate. Reaction R07839: (1E)-4-Oxobut-1-ene-1,2,4-tricarboxylate <=> (1E,3E)-4-Hydroxybuta-1,3-diene-1,2,4-tricarboxylate [EC 5.3.2.8]. Catalysed by 4-oxalomesaconate tautomerase (galD, K16514).
Reaction R04489: 2-Hydroxy-2-hydropyrone-4,6-dicarboxylate <=> 4-Carboxy-2-hydroxymuconate semialdehyde.
Links 2-Chloro-2,5-dihydro-5-oxofuran-2-acetate and cis-4-Carboxymethylenebut-2-en-4-olide. Reaction R04500: 2-Chloro-2,5-dihydro-5-oxofuran-2-acetate <=> cis-4-Carboxymethylenebut-2-en-4-olide + Hydrochloric acid. Non-enzymatic.
cis-4-Carboxymethylenebut-2-en-4-olide <=> 2-Maleylacetate. Reaction R03893: cis-4-Carboxymethylenebut-2-en-4-olide + H2O <=> 2-Maleylacetate [EC 3.1.1.45]. Catalysed by carboxymethylenebutenolidase (clcD, K01061).
Reaction R04510: 4-Methylmuconolactone <=> 3-Methylmuconolactone [EC 5.4.99.14]. Catalysed by 4-carboxymethyl-4-methylbutenolide mutase (mmlI, K29042).
DDT <=> 1,1-Dichloro-2,2-bis(4-chlorophenyl)ethylene. Reaction R04522: DDT <=> 1,1-Dichloro-2,2-bis(4-chlorophenyl)ethylene + Hydrochloric acid [EC 4.5.1.1]. Catalysed by DDT-dehydrochlorinase (dhl1, K22678).
1,1-Dichloro-2,2-bis(4-chlorophenyl)ethylene <=> cis-3-[2,2-Dichloro-1-(4-chlorophenyl)vinyl]-6-chlorocyclohexa-3,5-diene-1,2-diol. Reaction R05475: 1,1-Dichloro-2,2-bis(4-chlorophenyl)ethylene + NADH + H+ + Oxygen <=> cis-3-[2,2-Dichloro-1-(4-chlorophenyl)vinyl]-6-chlorocyclohexa-3,5-diene-1,2-diol + NAD+ [EC 1.14.12.-]. Catalysed by biphenyl 2,3-dioxygenase subunit alpha (bphAa, bphA1, K08689); biphenyl 2,3-dioxygenase subunit beta (bphAb, bphA2, K15750); biphenyl 2,3-dioxygenase ferredoxin component (bphAc, bphA3, K18087); biphenyl 2,3-dioxygenase ferredoxin reductase component (bphAd, bphA4, K18088).
cis-3-[2,2-Dichloro-1-(4-chlorophenyl)vinyl]-6-chlorocyclohexa-3,5-diene-1,2-diol <=> 1,1-Dichloro-2-(dihydroxy-4'-chlorophenyl)-2-(4'-chlorophenyl)ethylene. Reaction R12025: cis-3-[2,2-Dichloro-1-(4-chlorophenyl)vinyl]-6-chlorocyclohexa-3,5-diene-1,2-diol + NAD+ <=> 1,1-Dichloro-2-(dihydroxy-4'-chlorophenyl)-2-(4'-chlorophenyl)ethylene + NADH + H+ [EC 1.3.1.-]. Catalysed by cis-2,3-dihydrobiphenyl-2,3-diol/cis-2,3-dihydrodiol-DDE dehydrogenase (bphB, K22676).
1,1-Dichloro-2-(dihydroxy-4'-chlorophenyl)-2-(4'-chlorophenyl)ethylene <=> 6-Oxo-2-hydroxy-7-(4'-chlorophenyl)-3,8,8-trichloroocta-2E,4E,7E-trienoate. Reaction R05256: 1,1-Dichloro-2-(dihydroxy-4'-chlorophenyl)-2-(4'-chlorophenyl)ethylene + Oxygen <=> 6-Oxo-2-hydroxy-7-(4'-chlorophenyl)-3,8,8-trichloroocta-2E,4E,7E-trienoate [EC 1.13.11.-]. Catalysed by biphenyl-2,3-diol 1,2-dioxygenase (bphC, K00462).
6-Oxo-2-hydroxy-7-(4'-chlorophenyl)-3,8,8-trichloroocta-2E,4E,7E-trienoate <=> 2-(4'-Chlorophenyl)-3,3-dichloropropenoate. Reaction R05363: 6-Oxo-2-hydroxy-7-(4'-chlorophenyl)-3,8,8-trichloroocta-2E,4E,7E-trienoate + H2O <=> 2-(4'-Chlorophenyl)-3,3-dichloropropenoate + 2-Hydroxy-3-chloropenta-2,4-dienoate [EC 3.7.1.-]. Catalysed by 2,6-dioxo-6-phenylhexa-3-enoate/TCOA hydrolase (bphD, K22677).
Reaction R05474: 2-(4'-Chlorophenyl)-3,3-dichloropropenoate <=> 4-Chlorophenylacetate.
4-Chlorophenylacetate <=> 3,4-Dihydroxyphenylacetate. Reaction R03306: 4-Chlorophenylacetate + Oxygen + NADH + H+ <=> 3,4-Dihydroxyphenylacetate + Hydrochloric acid + NAD+ [EC 1.14.12.9]. Enzyme: 4-chlorophenylacetate 3,4-dioxygenase.
3-Hydroxy-2-methylpyridine-4,5-dicarboxylate <=> 2-Methyl-3-hydroxy-5-formylpyridine-4-carboxylate. Reaction R04524: 3-Hydroxy-2-methylpyridine-4,5-dicarboxylate + NADH + H+ <=> 2-Methyl-3-hydroxy-5-formylpyridine-4-carboxylate + H2O + NAD+ [EC 1.2.1.100]. Catalysed by 5-formyl-3-hydroxy-2-methylpyridine 4-carboxylic acid 5-dehydrogenase (K18612).
Reaction R04576: cis-2-Chloro-4-carboxymethylenebut-2-en-1,4-olide <=> trans-2-Chloro-4-carboxymethylenebut-2-en-1,4-olide [EC 5.2.1.10]. Enzyme: 2-chloro-4-carboxymethylenebut-2-en-1,4-olide isomerase.
trans-2-Chloro-4-carboxymethylenebut-2-en-1,4-olide <=> 2,5-Dichloro-cis,cis-muconate. Reaction R05392: trans-2-Chloro-4-carboxymethylenebut-2-en-1,4-olide + Hydrochloric acid <=> 2,5-Dichloro-cis,cis-muconate [EC 5.5.1.7]. Catalysed by chloromuconate cycloisomerase (K01860).
Parapyruvate <=> 4-Methylene-2-oxoglutarate. Reaction R05078: Parapyruvate <=> 4-Methylene-2-oxoglutarate + H2O [EC 4.2.1.-].
2-Aminobenzenesulfonate <=> 3-Sulfocatechol. Reaction R05156: 2-Aminobenzenesulfonate + Oxygen + NADH + H+ <=> 3-Sulfocatechol + Ammonia + NAD+ [EC 1.14.12.14]. Catalysed by 2-aminobenzenesulfonate 2,3-dioxygenase subunit alpha (absAa, K15766); 2-aminobenzenesulfonate 2,3-dioxygenase subunit beta (absAb, K15767).
3-Sulfocatechol <=> 2-Hydroxymuconate. Reaction R07795: 3-Sulfocatechol + Oxygen + H2O <=> 2-Hydroxymuconate + Sulfite [EC 1.13.11.2]. Catalysed by catechol 2,3-dioxygenase (dmpB, xylE, K00446); catechol 2,3-dioxygenase (catE, K07104).
Ethanol <=> Acetaldehyde. Reaction R05198: Ethanol + 2 Ferricytochrome c <=> 2 Ferrocytochrome c + Acetaldehyde + 2 H+ [EC 1.1.2.8]. Catalysed by alcohol dehydrogenase (cytochrome c) (exaA, K00114).
Parathion <=> Paraoxon. Reaction R05259: Parathion + [Reduced NADPH---hemoprotein reductase] + Oxygen <=> Paraoxon + [Oxidized NADPH---hemoprotein reductase] + Sulfur + H2O [EC 1.14.14.1]. Catalysed by cytochrome P450 / NADPH-cytochrome P450 reductase (cypD_E, CYP102A, K14338).
Paraoxon <=> 4-Nitrophenol. Reaction R05548: Paraoxon + H2O <=> Diethylphosphoric acid + 4-Nitrophenol [EC 3.1.8.1]. Enzyme: aryldialkylphosphatase.
Links 4-Sulfocatechol and 3-Sulfomuconate. Reaction R05278: 4-Sulfocatechol + Oxygen <=> 3-Sulfomuconate [EC 1.13.11.-].
Reaction R05394: 3-Sulfomuconate <=> 4-Sulfolactone [EC 5.5.1.-].
4-Sulfolactone <=> 2-Maleylacetate. Reaction R05420: 4-Sulfolactone + H2O <=> HSO3- + 2-Maleylacetate + H+ [EC 3.1.1.92]. Catalysed by 4-sulfomuconolactone hydrolase (K20990).
Links 4-Sulfocatechol and 4-Aminobenzenesulfonate. Reaction R05279: 4-Aminobenzenesulfonate + Oxygen + 2 H+ <=> 4-Sulfocatechol + Ammonia [EC 1.14.12.-].
Toluene-4-sulfonate <=> 4-Sulfobenzyl alcohol. Reaction R05281: Toluene-4-sulfonate + Oxygen + NADH + H+ <=> 4-Sulfobenzyl alcohol + NAD+ + H2O [EC 1.14.13.-]. Catalysed by p-toluenesulfonate methyl-monooxygenase oxygenase component TsaM (tsaM, K15768); p-toluenesulfonate methyl-monooxygenase reductase component TsaB (tsaB, K15769).
4-Sulfobenzyl alcohol <=> 4-Sulfobenzaldehyde. Reaction R05271: 4-Sulfobenzyl alcohol + NAD+ <=> 4-Sulfobenzaldehyde + NADH + H+ [EC 1.1.1.257]. Catalysed by 4-(hydroxymethyl)benzenesulfonate dehydrogenase (tsaD1, K19629).
4-Sulfobenzaldehyde <=> 4-Sulfobenzoate. Reaction R05272: 4-Sulfobenzaldehyde + NAD+ + H2O <=> 4-Sulfobenzoate + NADH + H+ [EC 1.2.1.62]. Catalysed by 4-formylbenzenesulfonate dehydrogenase (tsaC1, K19630).
4-Sulfobenzoate <=> 3,4-Dihydroxybenzoate. Reaction R01636: 4-Sulfobenzoate + Oxygen + NADH + H+ <=> 3,4-Dihydroxybenzoate + Sulfite + NAD+ [EC 1.14.12.8]. Enzyme: 4-sulfobenzoate 3,4-dioxygenase.
1,2-Dichloroethane <=> 2-Chloroethanol. Reaction R05284: 1,2-Dichloroethane + H2O <=> 2-Chloroethanol + Hydrochloric acid [EC 3.8.1.5]. Catalysed by haloalkane dehalogenase (dhaA, K01563).
2-Chloroethanol <=> Chloroacetaldehyde. Reaction R05285: 2-Chloroethanol + 2 Ferricytochrome c <=> Chloroacetaldehyde + 2 Ferrocytochrome c + 2 H+ [EC 1.1.2.8]. Catalysed by alcohol dehydrogenase (cytochrome c) (exaA, K00114).
Chloroacetaldehyde <=> Chloroacetic acid. Reaction R05286: Chloroacetaldehyde + NAD+ + H2O <=> Chloroacetic acid + NADH + H+ [EC 1.2.1.3]. Catalysed by aldehyde dehydrogenase (NAD+) (ALDH, K00128).
Chloroacetic acid <=> Glycolate. Reaction R05287: Chloroacetic acid + H2O <=> Glycolate + Hydrochloric acid [EC 3.8.1.2, 3.8.1.3]. Catalysed by 2-haloacid dehalogenase (K01560); haloacetate dehalogenase (dehH, K01561).
2-Chloroethanol <=> Chloroacetaldehyde. Reaction R09128: 2-Chloroethanol + 2 Ferricytochrome cL <=> Chloroacetaldehyde + 2 Ferrocytochrome cL + 2 H+ [EC 1.1.2.7]. Catalysed by methanol dehydrogenase (cytochrome c) subunit 1 (mdh1, mxaF, K14028); methanol dehydrogenase (cytochrome c) subunit 2 (mdh2, mxaI, K14029).
Toluene-4-sulfonate <=> 4-Methylcatechol. Reaction R05294: Toluene-4-sulfonate + Oxygen + NADH + H+ <=> 4-Methylcatechol + Sulfite + NAD+ [EC 1.14.12.14, 1.14.12.-]. Catalysed by 2-aminobenzenesulfonate 2,3-dioxygenase subunit alpha (absAa, K15766); 2-aminobenzenesulfonate 2,3-dioxygenase subunit beta (absAb, K15767).
Reaction R05300: 4-Methylmuconolactone <=> 3-Methyl-cis,cis-hexadienedioate [EC 5.5.1.1]. Catalysed by muconate cycloisomerase (catB, K01856).
Dihydrophloroglucinol <=> Phloroglucinol. Reaction R05308: Dihydrophloroglucinol + NADP+ <=> Phloroglucinol + NADPH + H+ [EC 1.3.1.57]. Enzyme: phloroglucinol reductase.
Links epsilon-Caprolactam and 6-Aminohexanoate. Reaction R05356: epsilon-Caprolactam + H2O <=> 6-Aminohexanoate [EC 3.5.2.-].
trans-1,3-Dichloropropene <=> trans-3-Chloro-2-propene-1-ol. Reaction R05367: trans-1,3-Dichloropropene + H2O <=> trans-3-Chloro-2-propene-1-ol + Hydrochloric acid [EC 3.8.1.5]. Catalysed by haloalkane dehalogenase (dhaA, K01563).
trans-3-Chloro-2-propene-1-ol <=> trans-3-Chloroallyl aldehyde. Reaction R05233: trans-3-Chloro-2-propene-1-ol + NAD+ <=> trans-3-Chloroallyl aldehyde + NADH + H+ [EC 1.1.1.1]. Catalysed by alcohol dehydrogenase (ADH, K00001); S-(hydroxymethyl)glutathione dehydrogenase / alcohol dehydrogenase (frmA, ADH5, K00121); acetaldehyde dehydrogenase / alcohol dehydrogenase (adhE, K04072); alcohol dehydrogenase, propanol-preferring (adhP, K13953); alcohol dehydrogenase (yiaY, K13954).
trans-3-Chloroallyl aldehyde <=> trans-3-Chloroacrylic acid. Reaction R05237: trans-3-Chloroallyl aldehyde + H2O <=> trans-3-Chloroacrylic acid + 2 H+ [EC 1.2.1.3]. Catalysed by aldehyde dehydrogenase (NAD+) (ALDH, K00128).
trans-3-Chloroacrylic acid <=> 3-Oxopropanoate. Reaction R05371: trans-3-Chloroacrylic acid + H2O <=> Hydrochloric acid + 3-Oxopropanoate [EC 3.8.1.-]. Catalysed by alpha-subunit of trans-3-chloroacrylic acid dehalogenase (caaD1, K14419); beta-subunit of trans-3-chloroacrylic acid dehalogenase (caaD2, K14420).
cis-1,3-Dichloropropene <=> cis-3-Chloro-2-propene-1-ol. Reaction R05368: cis-1,3-Dichloropropene + H2O <=> cis-3-Chloro-2-propene-1-ol + Hydrochloric acid [EC 3.8.1.5]. Catalysed by haloalkane dehalogenase (dhaA, K01563).
cis-3-Chloro-2-propene-1-ol <=> cis-3-Chloroallyl aldehyde. Reaction R05234: cis-3-Chloro-2-propene-1-ol + NAD+ <=> cis-3-Chloroallyl aldehyde + NADH + H+ [EC 1.1.1.1]. Catalysed by alcohol dehydrogenase (ADH, K00001); S-(hydroxymethyl)glutathione dehydrogenase / alcohol dehydrogenase (frmA, ADH5, K00121); acetaldehyde dehydrogenase / alcohol dehydrogenase (adhE, K04072); alcohol dehydrogenase, propanol-preferring (adhP, K13953); alcohol dehydrogenase (yiaY, K13954).
cis-3-Chloroallyl aldehyde <=> cis-3-Chloroacrylic acid. Reaction R05238: cis-3-Chloroallyl aldehyde + H2O <=> cis-3-Chloroacrylic acid + 2 H+ [EC 1.2.1.3]. Catalysed by aldehyde dehydrogenase (NAD+) (ALDH, K00128).
cis-3-Chloroacrylic acid <=> 3-Oxopropanoate. Reaction R05372: cis-3-Chloroacrylic acid + H2O <=> Hydrochloric acid + 3-Oxopropanoate [EC 3.8.1.-]. Catalysed by cis-3-chloroacrylic acid dehalogenase (cis-caaD, K14421).
4-Hydroxyphthalate <=> 3-Hydroxybenzoate. Reaction R05375: 4-Hydroxyphthalate <=> 3-Hydroxybenzoate + CO2 [EC 4.1.1.55]. Catalysed by 4,5-dihydroxyphthalate decarboxylase (pht5, K04102).
Lindane <=> gamma-Pentachlorocyclohexene. Reaction R05386: Lindane <=> gamma-Pentachlorocyclohexene + Hydrochloric acid [EC 4.5.1.-]. Catalysed by gamma-hexachlorocyclohexane dehydrochlorinase (linA, K15236).
gamma-Pentachlorocyclohexene <=> 1,3,4,6-Tetrachloro-1,4-cyclohexadiene. Reaction R05387: gamma-Pentachlorocyclohexene <=> 1,3,4,6-Tetrachloro-1,4-cyclohexadiene + Hydrochloric acid [EC 4.5.1.-]. Catalysed by gamma-hexachlorocyclohexane dehydrochlorinase (linA, K15236).
1,3,4,6-Tetrachloro-1,4-cyclohexadiene <=> 2,4,5-Trichloro-2,5-cyclohexadiene-1-ol. Reaction R05369: 1,3,4,6-Tetrachloro-1,4-cyclohexadiene + H2O <=> 2,4,5-Trichloro-2,5-cyclohexadiene-1-ol + Hydrochloric acid [EC 3.8.1.5]. Catalysed by haloalkane dehalogenase (dhaA, K01563).
2,4,5-Trichloro-2,5-cyclohexadiene-1-ol <=> 2,5-Dichloro-2,5-cyclohexadiene-1,4-diol. Reaction R05370: 2,4,5-Trichloro-2,5-cyclohexadiene-1-ol + H2O <=> 2,5-Dichloro-2,5-cyclohexadiene-1,4-diol + Hydrochloric acid [EC 3.8.1.5]. Catalysed by haloalkane dehalogenase (dhaA, K01563).
2,5-Dichloro-2,5-cyclohexadiene-1,4-diol <=> 2,5-Dichlorohydroquinone. Reaction R05243: 2,5-Dichloro-2,5-cyclohexadiene-1,4-diol + NAD+ <=> 2,5-Dichlorohydroquinone + NADH + H+ [EC 1.3.1.-]. Catalysed by 2,5-dichloro-2,5-cyclohexadiene-1,4-diol dehydrogenase 1 (linC, K15237); 2,5-dichloro-2,5-cyclohexadiene-1,4-diol dehydrogenase 2 (linX, K15238).
2,5-Dichlorohydroquinone <=> Chlorohydroquinone. Reaction R05269: 2,5-Dichlorohydroquinone + 2 Glutathione <=> Chlorohydroquinone + Glutathione disulfide + Hydrochloric acid [EC 2.5.1.-]. Catalysed by 2,5-dichlorohydroquinone reductive dechlorinase (linD, K15239).
2,5-Dichlorohydroquinone <=> 5-Chloro-2-hydroxy-p-benzoquinone. Reaction R05446: 2,5-Dichlorohydroquinone + FADH2 + Oxygen <=> 5-Chloro-2-hydroxy-p-benzoquinone + FAD + H2O + Cl- [EC 1.14.14.-]. Catalysed by flavin reductase (tftC, tcpX, K15245); chlorophenol-4-monooxygenase (tftD, K15246).
Links 5-Chloro-2-hydroxy-p-benzoquinone and 5-Chloro-1,2,4-trihydroxybenzene. Reaction R11093: 5-Chloro-2-hydroxy-p-benzoquinone + NADH + H+ <=> 5-Chloro-1,2,4-trihydroxybenzene + NAD+.
Links 5-Chloro-1,2,4-trihydroxybenzene and 2-Hydroxy-1,4-benzoquinone. Reaction R05388: 5-Chloro-1,2,4-trihydroxybenzene <=> 2-Hydroxy-1,4-benzoquinone + Hydrochloric acid [EC 4.5.1.-].
2-Hydroxy-1,4-benzoquinone <=> Benzene-1,2,4-triol. Reaction R05399: 2-Hydroxy-1,4-benzoquinone + NADH + H+ <=> Benzene-1,2,4-triol + NAD+ [EC 1.6.5.7]. Catalysed by 2-hydroxy-1,4-benzoquinone reductase (K23529).
Links 2-Hydroxy-1,4-benzoquinone and p-Benzoquinone. Reaction R06854: 2-Hydroxy-1,4-benzoquinone <=> p-Benzoquinone + H2O [EC 1.1.-.-].
Links 2,4,5-Trichloro-2,5-cyclohexadiene-1-ol and 2,5-Dichlorophenol. Reaction R05484: 2,4,5-Trichloro-2,5-cyclohexadiene-1-ol <=> 2,5-Dichlorophenol + Hydrochloric acid. Non-enzymatic.
Nitrobenzene <=> Nitrosobenzene. Reaction R05401: Nitrobenzene + NADPH + H+ <=> Nitrosobenzene + NADP+ + H2O [EC 1.7.1.16]. Catalysed by nitrobenzene nitroreductase (nbzA, K15057).
Nitrosobenzene <=> Hydroxylaminobenzene. Reaction R05400: Nitrosobenzene + NADPH + H+ <=> Hydroxylaminobenzene + NADP+ [EC 1.7.1.16]. Catalysed by nitrobenzene nitroreductase (nbzA, K15057).
Hydroxylaminobenzene <=> 2-Aminophenol. Reaction R05383: 2-Aminophenol <=> Hydroxylaminobenzene [EC 5.4.4.1]. Catalysed by (hydroxyamino)benzene mutase (hab, K01865).
2-Aminophenol <=> 2-Aminomuconate semialdehyde. Reaction R05405: 2-Aminophenol + Oxygen <=> 2-Aminomuconate semialdehyde [EC 1.13.11.74]. Catalysed by 2-aminophenol/2-amino-5-chlorophenol 1,6-dioxygenase subunit alpha (amnA, K15058); 2-aminophenol/2-amino-5-chlorophenol 1,6-dioxygenase subunit beta (amnB, K15059).
2,4,5-Trichlorophenoxyacetic acid <=> 2,4,5-Trichlorophenol. Reaction R05418: 2,4,5-Trichlorophenoxyacetic acid + Oxygen + NADH + H+ <=> 2,4,5-Trichlorophenol + Glyoxylate + NAD+ + H2O [EC 1.14.13.-]. Catalysed by 2,4,5-trichlorophenoxyacetic acid oxygenase 1 (tftA, K15243); 2,4,5-trichlorophenoxyacetic acid oxygenase 2 (tftB, K15244).
2,4,5-Trichlorophenol <=> 2,5-Dichloro-p-benzoquinone. Reaction R05447: 2,4,5-Trichlorophenol + FADH2 + Oxygen <=> 2,5-Dichloro-p-benzoquinone + FAD + H2O + Cl- [EC 1.14.14.-]. Catalysed by flavin reductase (tftC, tcpX, K15245); chlorophenol-4-monooxygenase (tftD, K15246).
Links 2,5-Dichloro-p-benzoquinone and 2,5-Dichlorohydroquinone. Reaction R11092: 2,5-Dichloro-p-benzoquinone + NADH + H+ <=> 2,5-Dichlorohydroquinone + NAD+.
2,4-Dichlorophenoxyacetate <=> 2,4-Dichlorophenol. Reaction R05419: 2,4-Dichlorophenoxyacetate + 2-Oxoglutarate + Oxygen <=> 2,4-Dichlorophenol + Glyoxylate + Succinate + CO2 [EC 1.14.11.-]. Catalysed by 2,4-dichlorophenoxyacetate dioxygenase (tfdA, K06912).
2,4-Dichlorophenol <=> 3,5-Dichlorocatechol. Reaction R03997: 2,4-Dichlorophenol + Oxygen + NADPH + H+ <=> 3,5-Dichlorocatechol + NADP+ + H2O [EC 1.14.13.20]. Catalysed by 2,4-dichlorophenol 6-monooxygenase (tfdB, K10676).
3,5-Dichlorocatechol <=> 2,4-Dichloro-cis,cis-muconate. Reaction R05407: 3,5-Dichlorocatechol + Oxygen <=> 2,4-Dichloro-cis,cis-muconate [EC 1.13.11.-]. Catalysed by chlorocatechol 1,2-dioxygenase (tcbC, tfdC, K15253).
2,4-Dichloro-cis,cis-muconate <=> trans-2-Chloro-4-carboxymethylenebut-2-en-1,4-olide. Reaction R05393: 2,4-Dichloro-cis,cis-muconate <=> trans-2-Chloro-4-carboxymethylenebut-2-en-1,4-olide + Hydrochloric acid [EC 5.5.1.11]. Enzyme: dichloromuconate cycloisomerase.
Parathion <=> 4-Nitrophenol. Reaction R05421: Parathion + H2O <=> Diethylthiophosphoric acid + 4-Nitrophenol [EC 3.1.8.1]. Enzyme: aryldialkylphosphatase.
Fluorene <=> Fluoren-9-ol. Reaction R05422: Fluorene + Oxygen + NADH + H+ <=> Fluoren-9-ol + NAD+ + H2O [EC 1.14.12.12, 1.14.12.-]. Catalysed by naphthalene 1,2-dioxygenase ferredoxin component (nahAb, nagAb, K14578); naphthalene 1,2-dioxygenase subunit alpha (nahAc, ndoB, K14579); naphthalene 1,2-dioxygenase subunit beta (nahAd, ndoC, K14580); naphthalene 1,2-dioxygenase ferredoxin reductase component (nahAa, nagAa, K14581); dibenzofuran dioxygenase subunit alpha (dbfA1, K14599); dibenzofuran dioxygenase subunit beta (dbfA2, K14600).
Fluoren-9-ol <=> Fluoren-9-one. Reaction R05349: Fluoren-9-ol + NAD+ <=> Fluoren-9-one + NADH + H+ [EC 1.1.1.256]. Catalysed by 1,1a-dihydroxy-1-hydro-9-fluorenone dehydrogenase (flnB, K14601).
Links Fluoren-9-one and 3,4-Dihydroxy-3,4-dihydro-9-fluorenone. Reaction R05435: Fluoren-9-one + Oxygen + 2 NADH <=> 3,4-Dihydroxy-3,4-dihydro-9-fluorenone + 2 NAD+ [EC 1.14.12.-].
Links 3,4-Dihydroxy-3,4-dihydro-9-fluorenone and 4-Hydroxy-9-fluorenone. Reaction R05543: 3,4-Dihydroxy-3,4-dihydro-9-fluorenone <=> 4-Hydroxy-9-fluorenone + H2O.
Links Fluoren-9-one and 3,4-Dihydroxy-3,4-dihydro-9-fluorenone. Reaction R05436: Fluoren-9-one + Oxygen + 2 NADPH <=> 3,4-Dihydroxy-3,4-dihydro-9-fluorenone + 2 NADP+ [EC 1.14.12.-].
Fluoren-9-one <=> 1-Hydro-1,1a-dihydroxy-9-fluorenone. Reaction R07799: Fluoren-9-one + Oxygen + H+ + NADH <=> 1-Hydro-1,1a-dihydroxy-9-fluorenone + NAD+ [EC 1.14.12.-]. Catalysed by dibenzofuran dioxygenase subunit alpha (dbfA1, K14599); dibenzofuran dioxygenase subunit beta (dbfA2, K14600).
1-Hydro-1,1a-dihydroxy-9-fluorenone <=> 2,3-Dihydroxy-2'-carboxybiphenyl. Reaction R07800: 1-Hydro-1,1a-dihydroxy-9-fluorenone + H2O <=> 2,3-Dihydroxy-2'-carboxybiphenyl + 2 H+ [EC 1.3.-.-]. Catalysed by 1,1a-dihydroxy-1-hydro-9-fluorenone dehydrogenase (flnB, K14601).
2,3-Dihydroxy-2'-carboxybiphenyl <=> 2-Hydroxy-6-oxo-6-(2-carboxyphenyl)-hexa-2,4-dienoate. Reaction R07801: 2,3-Dihydroxy-2'-carboxybiphenyl + Oxygen <=> 2-Hydroxy-6-oxo-6-(2-carboxyphenyl)-hexa-2,4-dienoate [EC 1.13.-.-]. Catalysed by 2'-carboxy-2,3-dihydroxybiphenyl 1,2-dioxygenase large subunit (flnD1, K14602); 2'-carboxy-2,3-dihydroxybiphenyl 1,2-dioxygenase small subunit and ferredoxin fusion protein (flnD2, K14603).
2-Hydroxy-6-oxo-6-(2-carboxyphenyl)-hexa-2,4-dienoate <=> Phthalate. Reaction R07802: 2-Hydroxy-6-oxo-6-(2-carboxyphenyl)-hexa-2,4-dienoate + H2O <=> Phthalate + 2-Hydroxy-2,4-pentadienoate [EC 3.7.1.-]. Catalysed by 2-hydroxy-6-oxo-6-(2'-carboxyphenyl)-hexa-2,4-dienoate hydrolase (flnE, K14604).
Fluoren-9-ol <=> Fluoren-9-one. Reaction R05350: Fluoren-9-ol + NADP+ <=> Fluoren-9-one + NADPH + H+ [EC 1.1.1.256]. Enzyme: fluoren-9-ol dehydrogenase.
Fluorene <=> (+)-(3S,4R)-cis-3,4-Dihydroxy-3,4-dihydrofluorene. Reaction R05423: Fluorene + Oxygen + NADH + H+ <=> (+)-(3S,4R)-cis-3,4-Dihydroxy-3,4-dihydrofluorene + NAD+ [EC 1.14.12.12]. Catalysed by naphthalene 1,2-dioxygenase ferredoxin component (nahAb, nagAb, K14578); naphthalene 1,2-dioxygenase subunit alpha (nahAc, ndoB, K14579); naphthalene 1,2-dioxygenase subunit beta (nahAd, ndoC, K14580); naphthalene 1,2-dioxygenase ferredoxin reductase component (nahAa, nagAa, K14581).
(+)-(3S,4R)-cis-3,4-Dihydroxy-3,4-dihydrofluorene <=> 3,4-Dihydroxyfluorene. Reaction R07804: (+)-(3S,4R)-cis-3,4-Dihydroxy-3,4-dihydrofluorene <=> 3,4-Dihydroxyfluorene + 2 H+ [EC 1.3.1.-].
Links 3,4-Dihydroxyfluorene and 2-Hydroxy-4-(1-oxo-1,3-dihydro-2H-inden-2-ylidene)-but-2-enoic acid. Reaction R05410: 3,4-Dihydroxyfluorene + Oxygen <=> 2-Hydroxy-4-(1-oxo-1,3-dihydro-2H-inden-2-ylidene)-but-2-enoic acid [EC 1.13.11.-].
Links 2-Hydroxy-4-(1-oxo-1,3-dihydro-2H-inden-2-ylidene)-but-2-enoic acid and 2-Formyl-1-indanone + Pyruvate. Reaction R05538: 2-Hydroxy-4-(1-oxo-1,3-dihydro-2H-inden-2-ylidene)-but-2-enoic acid + H2O <=> 2-Formyl-1-indanone + Pyruvate.
Ethylbenzene <=> Styrene. Reaction R05424: Ethylbenzene <=> Styrene + 2 H+ [EC 1.14.12.12]. Catalysed by naphthalene 1,2-dioxygenase ferredoxin component (nahAb, nagAb, K14578); naphthalene 1,2-dioxygenase subunit alpha (nahAc, ndoB, K14579); naphthalene 1,2-dioxygenase subunit beta (nahAd, ndoC, K14580); naphthalene 1,2-dioxygenase ferredoxin reductase component (nahAa, nagAa, K14581).
Links Styrene and Styrene-cis-2,3-dihydrodiol. Reaction R05417: Styrene + Oxygen + NADH + H+ <=> Styrene-cis-2,3-dihydrodiol + NAD+ [EC 1.14.12.-].
Styrene-cis-2,3-dihydrodiol <=> 3-Vinylcatechol. Reaction R05354: Styrene-cis-2,3-dihydrodiol + NAD+ <=> 3-Vinylcatechol + NADH + H+ [EC 1.3.1.19]. Catalysed by cis-1,2-dihydrobenzene-1,2-diol/chlorobenzene dihydrodiol dehydrogenase (todD, tcbB, K16269).
3-Vinylcatechol <=> 2-Hydroxy-6-oxoocta-2,4,7-trienoate. Reaction R05404: 3-Vinylcatechol + Oxygen <=> 2-Hydroxy-6-oxoocta-2,4,7-trienoate [EC 1.13.11.2]. Catalysed by catechol 2,3-dioxygenase (dmpB, xylE, K00446); catechol 2,3-dioxygenase (catE, K07104).
2-Hydroxy-6-oxoocta-2,4,7-trienoate <=> 2-Hydroxy-2,4-pentadienoate + Acrylic acid. Reaction R05362: 2-Hydroxy-6-oxoocta-2,4,7-trienoate + H2O <=> 2-Hydroxy-2,4-pentadienoate + Acrylic acid [EC 3.7.1.9]. Catalysed by 2-hydroxymuconate-semialdehyde hydrolase (dmpD, xylF, K10216).
Styrene <=> (S)-2-Phenyloxirane. Reaction R05488: Styrene + FADH2 + Oxygen <=> (S)-2-Phenyloxirane + FAD + H2O [EC 1.14.14.11]. Catalysed by styrene monooxygenase (styA, K14481); styrene monooxygenase reductase component (styB, K14482).
Reaction R10697: (S)-2-Phenyloxirane <=> Phenylacetaldehyde [EC 5.3.99.7]. Catalysed by styrene-oxide isomerase (styC, K18312).
Phenylacetaldehyde <=> Phenylacetic acid. Reaction R02536: Phenylacetaldehyde + NAD+ + H2O <=> Phenylacetic acid + NADH + H+ [EC 1.2.1.39, 1.2.1.5]. Catalysed by aldehyde dehydrogenase (NAD(P)+) (ALDH3, K00129); phenylacetaldehyde dehydrogenase (feaB, tynC, K00146).
Phenylacetaldehyde <=> Phenylacetic acid. Reaction R02537: Phenylacetaldehyde + NADP+ + H2O <=> Phenylacetic acid + NADPH + H+ [EC 1.2.1.5]. Catalysed by aldehyde dehydrogenase (NAD(P)+) (ALDH3, K00129).
Ethylbenzene <=> (S)-1-Phenylethanol. Reaction R05425: Ethylbenzene + Oxygen + NADH + H+ <=> (S)-1-Phenylethanol + NAD+ + H2O [EC 1.14.12.12]. Catalysed by naphthalene 1,2-dioxygenase ferredoxin component (nahAb, nagAb, K14578); naphthalene 1,2-dioxygenase subunit alpha (nahAc, ndoB, K14579); naphthalene 1,2-dioxygenase subunit beta (nahAd, ndoC, K14580); naphthalene 1,2-dioxygenase ferredoxin reductase component (nahAa, nagAa, K14581).
(S)-1-Phenylethanol <=> Acetophenone. Reaction R05352: (S)-1-Phenylethanol + NAD+ <=> Acetophenone + NADH + H+ [EC 1.1.1.311]. Catalysed by (S)-1-phenylethanol dehydrogenase (ped, K14746).
Acetophenone <=> 2-Hydroxyacetophenone. Reaction R05427: 2 Acetophenone + Oxygen <=> 2 2-Hydroxyacetophenone [EC 1.14.12.12]. Catalysed by naphthalene 1,2-dioxygenase ferredoxin component (nahAb, nagAb, K14578); naphthalene 1,2-dioxygenase subunit alpha (nahAc, ndoB, K14579); naphthalene 1,2-dioxygenase subunit beta (nahAd, ndoC, K14580); naphthalene 1,2-dioxygenase ferredoxin reductase component (nahAa, nagAa, K14581).
Acetophenone <=> 3-Oxo-3-phenylpropanoate. Reaction R05453: 2 ATP + Acetophenone + HCO3- + H2O + H+ <=> 2 ADP + 2 Orthophosphate + 3-Oxo-3-phenylpropanoate [EC 6.4.1.8]. Catalysed by acetophenone carboxylase (apc, K10701).
3-Oxo-3-phenylpropanoate <=> Benzoylacetyl-CoA. Reaction R05452: 3-Oxo-3-phenylpropanoate + CoA + ATP <=> Diphosphate + Benzoylacetyl-CoA + AMP [EC 6.2.1.-]. Catalysed by benzoylacetate-CoA ligase (bal, K14747).
Benzoylacetyl-CoA <=> Benzoyl-CoA. Reaction R05506: Benzoylacetyl-CoA + CoA <=> Benzoyl-CoA + Acetyl-CoA [EC 2.3.1.16, 2.3.1.-]. Catalysed by acetyl-CoA acyltransferase (fadA, fadI, K00632).
